MLLT10P1 (Homo sapiens): relations recorded in Comparative Toxicogenomics Database

MLLT10P1 is affected by cisplatin [PMID 27392435].